One subsystem of OptFlux repository model iYali4, a genome-scale metabolic model of Yarrowia lipolytica CLIB122: 19 reactions and 15 genes.

reaction | equation | compartment | EC | gene rule | PMID
NAD kinase | NAD_C21H27N7O14P2 + ATP_C10H16N5O13P3 => H+_p+1 + NADP(+)_C21H28N7O17P3 + ADP_C10H15N5O10P2 | mitochondrion | 2.7.1.23 | YALI0E23991g or YALI0E27874g or YALI0E17963g | -
NAPRtase | H+_p+1 + nicotinate_C6H5NO2 + PRPP_C5H8O14P3 => diphosphate_H4O7P2 + nicotinic acid D-ribonucleotide_C11H12NO9P | mitochondrion | 2.4.2.11 | YALI0B00220g | -
nicotinate-nucleotide diphosphorylase (carboxylating) | 2 H+_p+1 + PRPP_C5H8O14P3 + quinolinate_C7H5NO4 => carbon dioxide_CO2 + diphosphate_H4O7P2 + nicotinic acid D-ribonucleotide_C11H12NO9P | mitochondrion | 2.4.2.19 | YALI0E07073g | -
NADH kinase | NADH_C21H29N7O14P2 + ATP_C10H16N5O13P3 => H+_p+1 + NADPH_C21H30N7O17P3 + ADP_C10H15N5O10P2 | cytoplasm | 2.7.1.86 | YALI0E23991g or YALI0E27874g | -
NAPRtase | H+_p+1 + PRPP_C5H8O14P3 + nicotinate_C6H5NO2 => diphosphate_H4O7P2 + nicotinate D-ribonucleotide_C11H14NO9P | cytoplasm | 2.4.2.11 | YALI0B00220g | -
nicotinate-nucleotide adenylyltransferase | H+_p+1 + ATP_C10H16N5O13P3 + nicotinate D-ribonucleotide_C11H14NO9P => diphosphate_H4O7P2 + deamido-NAD(+)_C21H26N6O15P2 | cytoplasm | 2.7.7.1 | YALI0E25652g | -
NAD synthase | H2O_H2O + L-glutamine_C5H10N2O3 + ATP_C10H16N5O13P3 + deamido-NAD(+)_C21H26N6O15P2 => H+_p+1 + L-glutamate_C5H9NO4 + AMP_C10H14N5O7P + NAD_C21H27N7O14P2 + diphosphate_H4O7P2 | cytoplasm | 6.3.5.1 | YALI0A20108g | -
nicotinamide-nucleotide adenylyltransferase | H+_p+1 + ATP_C10H16N5O13P3 + NMN_C11H15N2O8P => NAD_C21H27N7O14P2 + diphosphate_H4O7P2 | cytoplasm | 2.7.7.18 | YALI0E25652g | -
NAD kinase | NAD_C21H27N7O14P2 + ATP_C10H16N5O13P3 => H+_p+1 + NADP(+)_C21H28N7O17P3 + ADP_C10H15N5O10P2 | cytoplasm | 2.7.1.23 | YALI0E23991g or YALI0E27874g | -
nicotinate-nucleotide diphosphorylase (carboxylating) | 2 H+_p+1 + PRPP_C5H8O14P3 + quinolinate_C7H5NO4 => carbon dioxide_CO2 + diphosphate_H4O7P2 + nicotinate D-ribonucleotide_C11H14NO9P | cytoplasm | 2.4.2.19 | YALI0E07073g | -
nucleotidase (nicotinate D-ribonucleotide) | H2O_H2O + nicotinate D-ribonucleotide_C11H14NO9P => phosphate_H3O4P + nicotinate D-ribonucleoside | cytoplasm | 3.1.3.5 | YALI0A08217g or YALI0C19866g | -
purine-nucleoside phosphorylase (nicotinate) | phosphate_H3O4P + nicotinate D-ribonucleoside <=> H+_p+1 + nicotinate_C6H5NO2 + alpha-D-ribose 1-phosphate_C5H11O8P | cytoplasm | 2.4.2.1 | YALI0F30129g | -
nicotinate riboside kinase | ATP_C10H16N5O13P3 + nicotinate D-ribonucleoside => H+_p+1 + ADP_C10H15N5O10P2 + nicotinate D-ribonucleotide_C11H14NO9P | cytoplasm | 2.7.1.22 | YALI0B14729g | -
purine-nucleoside phosphorylase | phosphate_H3O4P + nicotinamide ribose_C11H15N2O5 => H+_p+1 + nicotinamide_C6H6N2O + alpha-D-ribose 1-phosphate_C5H11O8P | cytoplasm | 2.4.2.1 | YALI0F03597g and YALI0F30129g and YALI0B13420g | -
nicotinamidase | H2O_H2O + nicotinamide_C6H6N2O => ammonium_H3N + nicotinate_C6H5NO2 | cytoplasm | 3.5.1.19 | YALI0A21153g | -
nicotinamide N-methyltransferase | S-adenosyl-L-methionine_C15H22N6O5S + nicotinamide_C6H6N2O => S-adenosyl-L-homocysteine_C14H20N6O5S + 1-methylnicotinamide_C7H9N2O | cytoplasm | 2.1.1.1 | YALI0A09636g | -
NADH kinase mitochondrial | NADH_C21H29N7O14P2 + ATP_C10H16N5O13P3 => H+_p+1 + NADPH_C21H30N7O17P3 + ADP_C10H15N5O10P2 | mitochondrion | 2.7.1.86 | YALI0E23991g or YALI0E27874g or YALI0E17963g | -
ribosylnicotinamide kinase | ATP_C10H16N5O13P3 + nicotinamide ribose_C11H15N2O5 => H+_p+1 + ADP_C10H15N5O10P2 + NMN_C11H15N2O8P | cytoplasm | 2.7.1.22 | YALI0B14729g | -
nucleotidase (NMN) | H2O_H2O + NMN_C11H15N2O8P => phosphate_H3O4P + nicotinamide ribose_C11H15N2O5 | cytoplasm | 3.1.3.5 | YALI0A08217g or YALI0C19866g | -

Subsystem: Nicotinate and nicotinamide metabolism